TNP-ATP
Type: synthetic organic

Targets:
- P2X1 [P2RX1] (antagonist, non-selective; pIC50 8.9; human; PMID 9614197)
- P2X3 [P2RX3] (antagonist, non-selective; pIC50 8.9; human; PMID 9614197)